Ortholog: gentamicin A2 dehydrogenase
KEGG ortholog K20590
Symbol: genD2, gtmC, gntC
EC: 1.1.1.-

Reactions catalysed
* Gentamicin A2 + NAD+ <=> 3''-Oxogentamicin A2 + NADH + H+ (R11290)

Pathways
* Neomycin, kanamycin and gentamicin biosynthesis (map00524)
* Biosynthesis of secondary metabolites (map01110)

Cross-references
* COG: COG0673

References
* Huang C et al. Delineating the biosynthesis of gentamicin x2, the common precursor of the gentamicin C antibiotic complex. Chem Biol 22:251-61 (2015) doi:10.1016/j.chembiol.2014.12.012
